Zur regulon
Bradyrhizobium sp. BTAi1, RegPrecise 3

Biological process: Zinc homeostasis
Effector: Zinc ion, (Zn2+)
Regulator family: FUR
Regulator locus tag: BBta_7635
Regulog: Zur - Rhizobiales
Regulator type: Transcription factor
Regulation mode: repressor
Size: 9 genes in 4 operons
Method: comparative genomics reconstruction; positions are relative to the first gene's start codon

Regulated operons:
Operon PF11162-omr
  Site: GCGATGTTACTTTGTAACAATGG at -75 (score 4.6)
  PF11162 (BBta_2267): Conserved hypothetical protein
  omr (BBta_2266): Predicted zinc-regulated TonB-dependent outer membrane transporter
Operon znuC-znuB-znuA-yciC-PF00400
  Site: ATGATGTTATAATGTAACATTAT at -271 (score 5.6)
  znuC (BBta_1339): Zinc ABC transporter, ATP-binding protein ZnuC
  znuB (BBta_1340): Zinc ABC transporter, inner membrane permease protein ZnuB
  znuA (BBta_1341): Zinc ABC transporter, periplasmic-binding protein ZnuA
  yciC (BBta_1342): Putative zinc chaperone, COG0523 family
  PF00400 (BBta_1343): Conserved hypothetical protein
Operon yciC
  Site: ATTTTGTAATGTTATAACATCAC at -260 (score 5.6)
  yciC (BBta_2276): Putative zinc chaperone, COG0523 family
Operon yciC
  Site: ATGATGTTATGTTATAACATAAC at -87 (score 6)
  yciC (BBta_2203): Putative zinc chaperone, COG0523 family
